Curated chemical-gene interactions, Comparative Toxicogenomics Database
Organism: Cricetulus griseus

Effects on cell and tissue processes:
- the compound results in increased calcium-mediated signaling, in CHO Cells (PMID 12632256)
- Thapsigargin inhibits the reaction [the compound results in increased calcium-mediated signaling], in CHO Cells (PMID 12632256)
- the compound results in increased cell death, in CHO Cells (PMID 12632256)
- the compound results in decreased cell population proliferation, in CHO Cells (PMID 12632256)

Compound: Tamoxifen (MeSH D013629)
